Receptor: CFAP54
Organism: Homo sapiens
Protein name: Cilia- and flagella-associated protein 54

Ligands in cell-cell communication lists:
CADM3 (Cell adhesion molecule 3): listed by NicheNet v2